MNXR143943: sulfite dehydrogenase (quinone)

Reaction: sulfate (MNXM58) + a menaquinol (MNXM736185) = sulfite (MNXM726339) + a menaquinone (MNXM732747) + H2O (WATER)
Not balanced or not checked.
Compounds:
- sulfate (MNXM58; chebi:16189), O4S, charge -2, SMILES O=S(=O)([O-])[O-]
- a menaquinol (MNXM736185; metacycM:Menaquinols), C16H17O2*, charge 0, SMILES [*]C/C(C)=C/CC1=C(C)C(O)=C2C=CC=CC2=C1O
- sulfite (MNXM726339; chebi:17359), O3S, charge -2, SMILES O=S([O-])[O-]
- a menaquinone (MNXM732747; metacycM:Menaquinones), C16H15O2*, charge 0, SMILES [*]C/C(C)=C/CC1=C(C)C(=O)C2=CC=CC=C2C1=O
- H2O (WATER; mnx:WATER), H2O, charge 0, SMILES [H]O[H]
EC numbers: 1.8.5.6 (sulfite dehydrogenase (quinone))

The same reaction in each source database:
- MetaCyc RXN-15349: sulfite + a menaquinone + H2O => sulfate + a menaquinol
- ModelSEED rxn44357: H2O + Sulfite + Menaquinones = Sulfate + H+ + Menaquinols
